3-Methylbutanamine
KEGG compound C02640
Also called: Isoamylamine; Isopentylamine

## Properties
Formula: C5H13N
Exact mass: 87.1048
Mol weight: 87.16

## Cross-references
CAS: 107-85-7
PubChem: 5620
ChEBI: 43689
PDB-CCD: LEN[PDBj]
J-GLOBAL: J95.661I
